phosphoserine phosphatase
Rhea reaction RHEA:21208

Enzyme classification: EC 3.1.3.3, phosphoserine phosphatase
Equation: O-phospho-L-serine + H2O = L-serine + phosphate
Participants:
- O-phospho-L-serine [O-phosphonato-L-serine(2−)]: CHEBI:57524; formula C3H6NO6P, charge -2; SMILES [NH3+][C@@H](COP(=O)([O-])[O-])C(=O)[O-]
- H2O [water]: CHEBI:15377; formula H2O, charge 0; SMILES O
- L-serine [L-serine zwitterion]: CHEBI:33384; formula C3H7NO3, charge 0; SMILES [NH3+][C@@H](CO)C(=O)[O-]
- phosphate [hydrogenphosphate]: CHEBI:43474; formula HO4P, charge -2; SMILES O=P([O-])([O-])O
Reaction SMILES (left to right): [NH3+][C@@H](COP(=O)([O-])[O-])C(=O)[O-].[H]O[H]>>[NH3+][C@@H](CO)C(=O)[O-].O=P([O-])([O-])O
Status: approved, chemically balanced.
Gene Ontology function: GO:0036424 L-phosphoserine phosphatase activity
Cross-references: MetaCyc PSERPHOSPHA-RXN; Reactome R-HSA-977324.4; EcoCyc RXN0-5114; MetaCyc RXN0-5114; KEGG R00582

Enzymes curated in Swiss-Prot (40 proteins, 33 organisms):
- Albidiferax ferrireducens (strain ATCC BAA-621 / DSM 15236 / T118) (Rhodoferax ferrireducens): serB, Phosphoserine phosphatase (Q21YU0; experimental; PMID:25848029)
- Arabidopsis thaliana (Mouse-ear cress): IPSP, Metal-independent phosphoserine phosphatase (F4KI56; experimental; PMID:22337887); PSP, Phosphoserine phosphatase, chloroplastic (O82796; physiological direction left-to-right; experimental; PMID:10196182)
- Bacillus subtilis (strain 168): rsbP, Phosphoserine phosphatase RsbP (O07014); rsbX, Phosphoserine phosphatase RsbX (P17906); rsbU, Phosphoserine phosphatase RsbU (P40399); serB, Phosphoserine phosphatase (P94512; physiological direction left-to-right; experimental; PMID:28189581); araL, Sugar-phosphatase AraL (P94526; experimental; PMID:25848029)
- Campylobacter jejuni subsp. doylei (strain ATCC BAA-1458 / RM4099 / 269.97): serB, Phosphoserine phosphatase (A7H590; experimental; PMID:25848029)
- Homo sapiens (Human): PSPH, Phosphoserine phosphatase (P78330; physiological direction left-to-right; experimental; PMID:12213811, PMID:14673469, PMID:15291819, PMID:25080166, PMID:9222972)
- Hydrogenobacter thermophilus (strain DSM 6534 / IAM 12695 / TK-6): pspA, Phosphoserine phosphatase 1 (D3DFG8; experimental; PMID:22337887); pspB, Putative phosphoserine phosphatase 2 (D3DFP8)
- Idiomarina loihiensis (strain ATCC BAA-735 / DSM 15497 / L2-TR): serB_2, Phosphoserine phosphatase (Q5QXU4; experimental; PMID:25848029)
- Lactococcus lactis subsp. lactis (strain IL1403) (Streptococcus lactis): serB, Phosphoserine phosphatase (Q9CHW3; experimental; PMID:25848029)
- Methanocaldococcus jannaschii (strain ATCC 43067 / DSM 2661 / JAL-1 / JCM 10045 / NBRC 100440) (Methanococcus jannaschii): MJ1594, Phosphoserine phosphatase (Q58989; experimental; PMID:11438683, PMID:12051918)
- Mycobacterium tuberculosis (strain ATCC 25618 / H37Rv): serB2, Phosphoserine phosphatase SerB2 (O53289; experimental; PMID:25037224, PMID:25521849); serB1, Phosphoserine phosphatase SerB1 (P9WGJ3; curator inference; PMID:25037224)
- Polaromonas sp. (strain JS666 / ATCC BAA-500): serB, Phosphoserine phosphatase (Q12A06; experimental; PMID:25848029)
- Pseudomonas aeruginosa (strain ATCC 15692 / DSM 22644 / CIP 104116 / JCM 14847 / LMG 12228 / 1C / PRS 101 / PAO1): thrH, Phosphoserine phosphatase ThrH (Q9I2Y2; experimental; PMID:14699121)
- Pseudomonas syringae pv. tomato (strain ATCC BAA-871 / DC3000): PSPTO_2281, Phosphoserine phosphatase (Q883R9; experimental; PMID:25848029)
- Streptococcus thermophilus (strain ATCC BAA-250 / LMG 18311): serB, Phosphoserine phosphatase (Q5M3B3; experimental; PMID:25848029)
- Streptomyces coelicolor (strain ATCC BAA-471 / A3(2) / M145): SCO1808, Phosphoserine phosphatase (Q9S281; experimental; PMID:25848029)
- Thermus thermophilus (strain ATCC BAA-163 / DSM 7039 / HB27): TT_C1695, Phosphoserine phosphatase (Q72H00; physiological direction left-to-right; experimental; PMID:30430741)
- Vibrio cholerae serotype O1 (strain ATCC 39315 / El Tor Inaba N16961): VC_2345, Phosphoserine phosphatase (Q9KPM2; experimental; PMID:25848029)
- Wolinella succinogenes (strain ATCC 29543 / DSM 1740 / CCUG 13145 / JCM 31913 / LMG 7466 / NCTC 11488 / FDC 602W) (Vibrio succinogenes): SERB, Phosphoserine phosphatase (Q7M7U5; experimental; PMID:25848029)
- Archaeoglobus fulgidus (strain ATCC 49558 / DSM 4304 / JCM 9628 / NBRC 100126 / VC-16): AF_2138, Phosphoserine phosphatase (O28142)
- Bos taurus (Bovine): PSPH, Phosphoserine phosphatase (Q2KHU0; physiological direction left-to-right; by similarity)
- Dictyostelium discoideum (Social amoeba): vps29, Vacuolar protein sorting-associated protein 29 (Q54IF7)
- Drosophila melanogaster (Fruit fly): aay, Phosphoserine phosphatase (Q9VSY6)
- Escherichia coli (strain K12): serB, Phosphoserine phosphatase (P0AGB0)
- Escherichia coli O157:H7: serB, Phosphoserine phosphatase (P0AGB1)
- Haemophilus influenzae (strain ATCC 51907 / DSM 11121 / KW20 / Rd): serB, Phosphoserine phosphatase (P44997)
- Halobacterium salinarum (strain ATCC 29341 / DSM 671 / R1): serB, Phosphoserine phosphatase (B0R7U7)
- Mus musculus (Mouse): Psph, Phosphoserine phosphatase (Q99LS3; physiological direction left-to-right; by similarity)
- Mycobacterium avium (strain 104): serB, Phosphoserine phosphatase (A0QJI1)
- Pongo abelii (Sumatran orangutan) (Pongo pygmaeus abelii): PSPH, Phosphoserine phosphatase (Q5RB83; physiological direction left-to-right; by similarity)
- Rattus norvegicus (Rat): Psph, Phosphoserine phosphatase (Q5M819; physiological direction left-to-right; by similarity)
- Saccharomyces cerevisiae (strain ATCC 204508 / S288c) (Baker's yeast): SER2, Phosphoserine phosphatase (P42941)
- Schizosaccharomyces pombe (strain 972 / ATCC 24843) (Fission yeast): SPBC3H7.07c, Probable phosphoserine phosphatase (O74382)
- Shigella flexneri: serB, Phosphoserine phosphatase (P0AGB2)

Literature: PMID:16990279, PMID:25521849, PMID:10196182, PMID:22337887, PMID:12213811, PMID:30430741, PMID:15291819, PMID:15580268, PMID:12051918, PMID:12777757, PMID:25037224, PMID:25848029, PMID:11438683, PMID:14699121
